NS 1619
KEGG compound C13833

Properties:
  Formula: C15H8F6N2O2
  Exact mass: 362.049
  Mol weight: 362.2266

Cross-references:
  CAS: 153587-01-0
  PubChem: 854078
  ChEBI: 34879
  NIKKAJI: J567.070E
